EC 1.3.3.3: coproporphyrinogen oxidase (BRENDA) (part 1 of 7)
Synonyms: copro'gen oxidase, Coprogen oxidase, coproporphyrinogen III oxidase, coproporphyrinogen oxidase, coproporphyrinogen-III oxidase, coproporphyrinogenase, COX, CPgen oxidase, CPGox, CPO, CPOX, CPOX4, CPX, CPX1, CPX2, HEM13, Hem13p, HemF, KlHEM13, LIN2, O2-dependent coproporphyrinogen III oxidase, oxygen-dependent coproporphyrinogen III oxidase, Sll1185
BRENDA pathways: heme metabolism
KEGG pathways: Biosynthesis of secondary metabolites; Porphyrin metabolism
MetaCyc pathways: 3,8-divinyl-chlorophyllide a biosynthesis I (aerobic, light-dependent); 3,8-divinyl-chlorophyllide a biosynthesis III (aerobic, light independent); heme b biosynthesis I (aerobic); heme b biosynthesis V (aerobic)

Protein:
- Rattus sp., Homo sapiens, Nicotiana tabacum, Escherichia coli, Bos taurus, Mus musculus, Chlamydomonas reinhardtii, Saccharomyces cerevisiae, Gallus gallus, Euglena gracilis, Cereibacter sphaeroides, Chromatium sp., Chromatium sp. D, no activity in Desulfovibrio vulgaris, Glycine max, Lotus japonicus, Vigna radiata var. radiata, Danio rerio, Mangifera indica, synthetic construct, Rattus norvegicus, Plasmodium falciparum, Arabidopsis thaliana, Synechocystis sp. PCC 6803 [Sorianello 2000, Gross 2002, Mock 1999, Narita 1999, Martasek 1997, Yoshinaga 1997, Medlock 1996, Kohno 1993, Kohno 1996, Hill 1995, Troup 1995, Bogard 1989, Zagorec 1988, Al-Hazimi 1987, Li 1986, Camadro 1986, Robinson 1985, Seehra 1983, Yoshinaga 1980a, Yoshinaga 1980b, Battersby 1980, Kardish 1980, Grandchamp 1978, Elder 1978a, Elder 1978b]
- further papers [Elder 1978c, Poulson 1974, Tait 1976, Tait 1972, Mori 1972, Hsu 1970, Battle 1965, Lash 2002a, Lash 2002b, Jones 2004, Susa 2002, Phillips 2004, Santana 2002, Stephenson 2005, Layer 2005, Cooper 2005a, Sinha 2006, Qian 2005, Schmitt 2005, Zeilstra-Ryalls 2006, Vasanthaiah 2006, Cooper 2005b, Wang 2008, Silva 2008, Morgenthaler 2008]
- further papers [Bjoerkman 2006, Heyer 2006b, Sopena 2008, Li 2009, Lash 2010, Nagaraj 2010, Lash 2011, Silva 2011, Pratibha 2017, Lambie 2018, Modis 2019, Maytin 2018, Skotnicova 2018, Moghe 2019]
- chicken; Gallus gallus [Jones 2002, Jones 1997, Jackson 1976, Al-Hazimi 1976]
- cultivars Williams 82 and Hedou 12; Glycine max [Ma 2020]
- dentists and dental assistents; Homo sapiens [Heyer 2006a]
- free- and symbiotic-living bacteria; Bradyrhizobium japonicum [Keithly 1983]
- male dentists and female dental assistents; Homo sapiens [Echeverria 2006]
- oxygen-dependent and oxygen-independent enzymes, HemF and HemN; Escherichia coli [Breckau 2003]
- patients with hereditary coproporphyria; Homo sapiens [Aurizi 2009]
- swedish patients suffering hereditary coproporphyria HCP; Homo sapiens [Wiman 2002]
- wild-type and cyt-mutant; Saccharomyces cerevisiae [Miyake 1968]
- zebrafish strain AB or Riken-Wako; Danio rerio [Hanaoka 2006]
- CPOX (P36551); Homo sapiens [Kim 2013, Anand 2017, Stephenson 2007b, Loskove 2019]
- CPOX (P36551) (CPOX (P36551): precursor); Homo sapiens [Stephenson 2007a]
- CPOX (P36551) (male patient with a typical attack of hepatic porphyria); Homo sapiens [Akagi 2006]
- CPOX (P36551) (precursor); Homo sapiens [Gitter 2006]
- Cpox (P36552) (nude mice); Mus musculus [Anand 2017]
- CPX1 (Q9LR75) (CPX1 (Q9LR75): gene LIN2); Arabidopsis thaliana [Guo 2013]
- CPX1 (Q9LR75) (gene LIN2); Arabidopsis thaliana Col-0 [Guo 2013]
- cpx2 (Q2F7H7), cpx1 (Q2F7H8) (cpx2 (Q2F7H7): CPX2; cpx1 (Q2F7H8): CPX1); Zea mays [Williams 2006]
- CPX2 (Q93Z96), CPX1 (Q9LR75) (CPX2 (Q93Z96): 2 genesAtCPO-1 and AtCPO-2, the latter being a pseudogene; CPX1 (Q9LR75): 2 genesAtCPO-1 and AtCPO-2, the latter being a pseudogene); Arabidopsis thaliana [Santana 2002]
- G3XZT7; Aspergillus niger, Aspergillus niger N402 [Franken 2013]
- HEM13 (P11353); Saccharomyces cerevisiae [Labbe 1997]
- hem13 (Q70W35) (strain NRRL-Y1140, strain MW190-9B); Kluyveromyces lactis [Blanco 2005]
- hemF (P36553) (oxygen-dependent enzyme form HemF); Escherichia coli [Macieira 2003]
- hemF (P72848) (a single hemF gene, sll1185); Synechocystis sp. [Goto 2010]

Reaction and mechanism:
- coproporphyrinogen III + O2 + 2 H+ = protoporphyrinogen-IX + 2 CO2 + 2 H2O (2 possible catalytic pathways of the reaction, overview, Tyrp274 is catalytically important, the following residues are not important for enzyme activity: Cys167, Tyr135, Tyr160, Tyr170, Tyr213, Tyr240, Tyr276, Trp36, Trp123, Trp166, and Trp198); Escherichia coli [Breckau 2003]
- coproporphyrinogen III + O2 + 2 H+ = protoporphyrinogen-IX + 2 CO2 + 2 H2O (CPO catalyzes two sequential oxidative decarboxylations of propionate moieties on coproporphyrinogen-III forming protoporphyrinogen-IX through the monovinyl intermediate harderoporphyrinogen); Homo sapiens [Stephenson 2007a]
- coproporphyrinogen III + O2 + 2 H+ = protoporphyrinogen-IX + 2 CO2 + 2 H2O (active site structure); Saccharomyces cerevisiae [Phillips 2004]
- coproporphyrinogen III + O2 + 2 H+ = protoporphyrinogen-IX + 2 CO2 + 2 H2O (analysis of catalytic mechanism, modeling of active site structure); Gallus gallus [Lash 2002a]
- coproporphyrinogen III + O2 + 2 H+ = protoporphyrinogen-IX + 2 CO2 + 2 H2O (reaction mechanism, substrate docking study and binding mode, involving residues H131, R135, D274, and R275, and active site analysis using crystal structures, molecular dynamics simulations, overview. Selectivity of the active site, formed by His131, Asn133, and Ser117, toward substituted tetrapyrroles, nonoccurrence of catalysis on the C and D rings of the tetrapyrrole. The carbonyl oxygen of G276 intervenes in the substrate anchoring by hydrogen bonding of the ring D pyrrole NH group. The pyrrole ring is very unlikely to undergo deprotonation during the catalytic cycle); Saccharomyces cerevisiae [Silva 2011]
- coproporphyrinogen III + O2 + 2 H+ = protoporphyrinogen-IX + 2 CO2 + 2 H2O (reaction starts by O2 addition to the pyrrole substrate yielding a hydroperoxide, which then abstracts a proton from the reactive propionate substituent, and the reaction may then proceed through H2O elimination, followed by decarboxylation); synthetic construct [Silva 2008]
- coproporphyrinogen III + O2 + 2 H+ = protoporphyrinogen-IX + 2 CO2 + 2 H2O (substrate binding at the active site, structure and mechanism, catalytic mechanism); Gallus gallus, Euglena gracilis [Lash 2002b]

Natural substrates and products:
- deleterious enzyme mutations can cause hereditary coproporphyria; Saccharomyces cerevisiae [Phillips 2004]
- coproporphyrinogen III + O2 + 2 H+ -> protoporphyrinogen IX + 2 CO2 + 2 H2O; Homo sapiens, Gallus gallus, Plasmodium falciparum, Synechocystis sp. [Aurizi 2009, Lash 2010, Nagaraj 2010, Goto 2010]
- coproporphyrinogen III + O2 + 2 H+ -> protoporphyrinogen-IX + 2 CO2 + 2 H2O; Homo sapiens, Saccharomyces cerevisiae, Plasmodium falciparum, Gallus gallus, Aspergillus niger, Aspergillus niger N402, Mus musculus, Arabidopsis thaliana, Glycine max, Synechocystis sp. PCC 6803 [Lash 2010, Nagaraj 2010, Lash 2011, Silva 2011, Franken 2013, Anand 2017, Pratibha 2017, Lambie 2018, Modis 2019, Maytin 2018, Ma 2020, Skotnicova 2018, Loskove 2019, Moghe 2019]
- coproporphyrinogen III + O2 + 2 H+ -> protoporphyrinogen-IX + 2 CO2 + 2 H2O (via harderoporphyrinogen intermediate production, overall reaction); Homo sapiens [Kim 2013]
- coproporphyrinogen III + O2 + H+ -> protoporphyrinogen IX + CO2 + H2O; Arabidopsis thaliana, Arabidopsis thaliana Col-0 [Guo 2013]
- coproporphyrinogen III + O2 -> coproporphyrin III + H2O; Homo sapiens, Saccharomyces cerevisiae [Cooper 2005a, Labbe 1997]
- coproporphyrinogen-III + 2 NADP+ -> protoporphyrinogen-IX + 2 CO2 + 2 NADPH + 2 H+ (oxidation under anaerobic conditions strictly requires NADP+ as electron acceptor); Saccharomyces cerevisiae, Cereibacter sphaeroides [Poulson 1974, Tait 1976]
- coproporphyrinogen-III + ? -> protoporphyrinogen-IX + ? (anaerobic enzyme, presence of Mg2+, L-Met, ATP, NADH and NADP+); Cereibacter sphaeroides, Chromatium sp., Chromatium sp. D [Seehra 1983, Tait 1976, Tait 1972]
- coproporphyrinogen-III + ? -> protoporphyrinogen-IX + ? (anaerobic oxidation only in the presence of ATP, NADP+, Mg2+, L-Met, 5-10% of the aerobic activity); Bradyrhizobium japonicum [Keithly 1983]
- coproporphyrinogen-III + O2 + 2 H+ -> protoporphyrinogen-IX + 2 CO2 + 2 H2O; Gallus gallus, Homo sapiens, Nicotiana tabacum, Escherichia coli, Bos taurus, Mus musculus, Chlamydomonas reinhardtii, Rattus sp., Cereibacter sphaeroides, Bradyrhizobium japonicum, Chromatium sp., Chromatium sp. D, Saccharomyces cerevisiae [Jones 2002, Gross 2002, Mock 1999, Narita 1999, Martasek 1997, Yoshinaga 1997, Jones 1997, Medlock 1996, Kohno 1993, Kohno 1996, Hill 1995, Al-Hazimi 1987, Li 1986, Seehra 1983, Keithly 1983, Yoshinaga 1980b, Battersby 1980, Grandchamp 1978, Elder 1978a, Elder 1978c, Al-Hazimi 1976, Tait 1976, Tait 1972, Hsu 1970, Miyake 1968]
- coproporphyrinogen-III + O2 + 2 H+ -> protoporphyrinogen-IX + 2 CO2 + 2 H2O; further papers [Battle 1965]
- coproporphyrinogen-III + O2 + 2 H+ -> protoporphyrinogen-IX + 2 CO2 + 2 H2O (6th enzyme in heme biosynthetic pathway); Rattus sp., Mus musculus, Saccharomyces cerevisiae [Sorianello 2000, Yoshinaga 1997, Bogard 1989, Zagorec 1988]
- coproporphyrinogen-III + O2 + 2 H+ -> protoporphyrinogen-IX + 2 CO2 + 2 H2O (acts on analogues which possess normal substituents on ring-A to generate a vinyl group on that ring, not active if the ring-A propionate group is changed); Euglena gracilis [Robinson 1985]
- coproporphyrinogen-III + O2 + 2 H+ -> protoporphyrinogen-IX + 2 CO2 + 2 H2O (aerobic and anaerobic oxidation catalyzed by the same enzyme); Saccharomyces cerevisiae [Poulson 1974]
- coproporphyrinogen-III + O2 + 2 H+ -> protoporphyrinogen-IX + 2 CO2 + 2 H2O (highly specific for oxygen as electron acceptor); Bos taurus, Rattus sp., Chromatium sp., Chromatium sp. D [Yoshinaga 1980a, Kardish 1980, Mori 1972]
- coproporphyrinogen-III + O2 + 2 H+ -> protoporphyrinogen-IX + 2 CO2 + 2 H2O (oxygen-independent enzyme has also an aerobic function); Escherichia coli [Troup 1995]
- coproporphyrinogen-III + O2 + 2 H+ -> protoporphyrinogen-IX + 2 CO2 + 2 H2O (same activity under aerobic and anaerobic conditions); Saccharomyces cerevisiae [Camadro 1986]
- coproporphyrinogen-III + O2 + 2 H+ -> protoporphyrinogen-IX + 2 CO2 + 2 H2O (step-wise decarboxylation of 2- and 4-propionate substituents, both decarboxylations take place at the same active centre); Rattus sp. [Elder 1978b]
- coproporphyrinogen-III + O2 -> protoporphyrinogen-IX + 2 CO2 + 2 H2O (essential enzyme, catalyzes the 6th step in heme biosynthesis); Saccharomyces cerevisiae [Phillips 2004]
- coproporphyrinogen-III + O2 -> protoporphyrinogen-IX + CO2 + H2O (6th step in heme biosynthesis); Homo sapiens [Wiman 2002]
- coproporphyrinogen-III + O2 -> protoporphyrinogen-IX + CO2 + H2O (6th step in heme biosynthesis, pathway overview); Gallus gallus [Jones 2004]
- coproporphyrinogen-III + O2 -> protoporphyrinogen-IX + CO2 + H2O (enzyme catalyzes the 6th step in heme biosynthesis, heme might be a feed-back regulator of its synthesis by inhibiting the import of th enzyme into mitochondria); Homo sapiens [Susa 2002]
- coproporphyrinogen-III + O2 -> protoporphyrinogen-IX + CO2 + H2O (enzyme is involved in heme and chlorophyll biosynthesis); Glycine max, Arabidopsis thaliana [Santana 2002]
- coproporphyrinogen-III + O2 -> protoporphyrinogen-IX + CO2 + H2O (key enzyme in the biosynthesis of heme, metabolism overview); Gallus gallus [Lash 2002a]
- coproporphyrinogen-III + O2 -> protoporphyrinogen-IX + CO2 + H2O (pathway overview); Gallus gallus, Euglena gracilis [Lash 2002b]
- coproporphyrinogen-III + O2 -> protoporphyrinogen-IX + CO2 + H2O (step in heme biosynthesis); Escherichia coli [Breckau 2003]
- coproporphyrinogen-IV + O2 -> protoporphyrinogen-XIII + 2 CO2 + 2 H2O; Gallus gallus, Bos taurus, Rattus sp. [Al-Hazimi 1987, Battersby 1980, Elder 1978c, Al-Hazimi 1976]
- harderoporphyrinogen + O2 -> protoporphyrinogen IX + CO2 + H2O2; Rattus sp. [Elder 1978c]
- harderoporphyrinogen + O2 -> protoporphyrinogen IX + CO2 + H2O2 (30% higher activity compared to coproporphyrinogen-III); Bos taurus [Yoshinaga 1980b]
- harderoporphyrinogen + O2 -> protoporphyrinogen IX + CO2 + H2O2 (intermediate of coproporphyrinogen-III, that is also a substrate); Rattus sp. [Elder 1978b]
- isoharderoporphyrinogen + O2 -> protoporphyrinogen IX + CO2 + H2O2 (3% of the activity compared to coproporphyrinogen-III); Bos taurus [Yoshinaga 1980b]
- isoharderoporphyrinogen + O2 -> protoporphyrinogen IX + CO2 + H2O2 (intermediate of coproporphyrinogen-III that is also a substrate); Rattus sp. [Elder 1978b]
- mesoporphyrinogen-VI + O2 + 2 H+ -> protoaetioporphyrin + 2 CO2 + 2 H2O (similar oxidation rate compared to coproporphyrinogen-III); Gallus gallus [Jackson 1976]
- pentacarboxylate porphyrinogen III + O2 -> dehydroisocoproporphyrinogen + CO2 (half of the activity compared to coproporphyrinogen oxidase-III); Rattus sp. [Elder 1978c]
- protoporphyrinogen IX + O2 -> protoporphyrin IX + H2O; Homo sapiens [Cooper 2005a]
- protoporphyrinogen-IX + O2 -> protoporphyrin-IX + CO2 (capacity to oxidize not only coproporphyrinogen-III but also protoporphyrinogen-IX); Escherichia coli [Narita 1999]

References:
[Sorianello 2000] Sorianello, E.M.; Mazzetti, M.B. Function and structure of rat hepatic coproporphyrinogen oxidase (2000), Comp. Biochem. Physiol. B, 127, 155-164.
[Jones 2002] Jones, M.A.; He, J.; Lash, T.D. Kinetic studies of novel di- and tri-propionate substrates for the chicken red blood cell enzyme coproporphyrinogen oxidase (2002), J. Biochem., 131, 201-205.
[Gross 2002] Gross, U.; Puy, H.; Kuhnel, U.; Meissauer, U.; Deybach, J.C.; Jacob, K.; Martasek, P.; Nordmann, Y.; Doss, M.O. Molecular, immunological, enzymatic and biochemical studies of coproporphyrinogen oxidase deficiency in a family with hereditary coproporphyria (2002), Cell. Mol. Biol., 48, 49-55.
[Mock 1999] Mock, H.P; Heller, W.; Molina, A.; Neubohn, B.; Sandermann, H.; Grimm, B. Expression of uroporphyrinogen decarboxylase or coproporphyrinogen oxidase antisense RNA in tobacco induces pathogen defense responses conferring increased resistance to tobacco mosaic virus (1999), J. Biol. Chem., 274, 4231-4238.
[Narita 1999] Narita, S.; Taketani, S.; Inokuchi, H. Oxidation of protoporphyrinogen IX in Escherichia coli is mediated by the aerobic coproporphyrinogen oxidase (1999), Mol. Gen. Genet., 261, 1012-1020.
[Martasek 1997] Martasek, P.; Camadro, J.M.; Raman, R.S.; Lecomte, M.C.; Le Caer, J.P.; Demeler, B.; Grandchamp, B.; Labbe, P. Human coproporphyrinogen oxidase. Biochemical characterization of recombinant normal and R231W mutated enzymes expressed in E. coli as soluble, catalytically active homodimers (1997), Cell. Mol. Biol., 43, 47-58.
[Yoshinaga 1997] Yoshinaga, T. Purification and properties of coproporphyrinogen III oxidase from bovine liver (1997), Methods Enzymol., 281, 355-367.
[Jones 1997] Jones, M.A.; Hamilton, M.L.; Lash, T.D. Effect of covalent modification on coproporphyrinogen oxidase from chicken red blood cells (1997), Prep. Biochem. Biotechnol., 27, 47-57.
[Medlock 1996] Medlock, A.E.; Dailey, H.A. Human coproporphyrinogen oxidase is not a metalloprotein (1996), J. Biol. Chem., 271, 32507-32510.
[Kohno 1993] Kohno, H.; Furukawa, T.; Yoshinaga, T.; Tokunaga, R.; Taketani, S. Coproporhyrinogen oxidase. Purification, molecular cloning, and induction of mRNA during erythroid differentiation (1993), J. Biol. Chem., 268, 21359-21363.
[Kohno 1996] Kohno, H.; Furukawa, T.; Tokunaga, R.; Taketani, S.; Yoshinaga, T. Mouse coprophorphyrinogen oxidase is a copper-containing enzyme: expression in E. coli and site-directed mutagenesis (1996), Biochim. Biophys. Acta, 1292, 156-162.
[Hill 1995] Hill, K.L.; Merchant, S. Coordinate expression of coproporphyrinogen oxidase and cytochrome c6 in the green alga Chlamydomonas reinhardtii in response to changes in copper availability (1995), EMBO J., 14, 857-865.
[Troup 1995] Troup, B.; Hungerer, C.; Jahn, D. Cloning and characterization of the Escherichia coli hemN gene encoding the oxygen-independent coproporphyrinogen III oxidase (1995), J. Bacteriol., 177, 3326-3331.
[Bogard 1989] Bogard, M.; Camadro, J.M.; Labbe, P. Purification and properties of mouse liver coproporphyrinogen oxidase (1989), Eur. J. Biochem., 181, 417-421.
[Zagorec 1988] Zagorec, M.; Buhler, J.M.; Treich, I.; Keng, T.; Guarente, L.; Labbe-Bois, R. Isolation, sequence, and regulation by oxygen of the yeast hem13 gene coding for coproporphyrinogen oxidase (1988), J. Biol. Chem., 263, 9718-9724.
[Al-Hazimi 1987] Al-Hazimi, H.M.G.; Jackson, A.H.; Knight, D.W.; Lash, T.D. Synthetic and biosynthetic studies of porphyrins. Part 7. The Action of coproporphyrinogen oxidase on coproporphyrinogen-IV: Syntheses of protoporphyrin-XII, mesoporphyrin XIII, and related tricarboxylic porphyrins (1987), J. Chem. Soc. Perkin Trans. I, 1987, 265-276.
[Li 1986] Li, F.; Lim, C.K.; Peters, T.J. A high-performance-liquid-chromatographic method for the assay of coproporphyrinogen oxidase activity in rat liver (1986), Biochem. J., 239, 481-484.
[Camadro 1986] Camadro, J.M.; Chambon, H.; Jolles, J.; Labbe, P. Purification and properties of coproporphyrinogen oxidase from yeast Saccharomyces cerevisiae (1986), Eur. J. Biochem., 156, 579-587.
[Robinson 1985] Robinson, J.A.; McDonald, E.; Battersby, A.R. Biosynthesis of porphyrins and related macrocycles. Part 25. Synthesis of analogues of coproporphyrinogen-III and studies of their interaction with coproporphyrinogen-III oxidase from Euglena gracilis (1985), J. Chem. Soc. Perkin Trans. I, 1985, 1699-1709.
[Seehra 1983] Seehra, J.S.; Jordan, P.M.; Akhtar, M. Anaerobic and aerobic coproporphyrinogen III oxidases of Rhodopseudomonas spheroids. Mechanism and stereochemistry of vinyl group formation (1983), Biochem. J., 209, 709-718.
[Keithly 1983] Keithly, J.H.; Nadler, K.D. Protoporphyrin formation in Rhizobium japonicum (1983), J. Bacteriol., 154, 838-845.
[Yoshinaga 1980a] Yoshinaga, T.; Sano, S. Coproporphyrinogen oxidase. I. Purification, properties, and activation by phospholipids (1980), J. Biol. Chem., 255, 4722-4726.
[Yoshinaga 1980b] Yoshinaga, T.; Sano, S. Coproporphyrinogen oxidase. II. Reaction mechanism and role of tyrosine residues on the activity (1980), J. Biol. Chem., 255, 4727-4731.
[Battersby 1980] Battersby, A.R.; Hamilton, A.D.; McDonald, E.; Mombelli, L.; Wong, Q.H. Biosynthesis of porphyrins and related macrocycles. Part 13. Structure of the protopophyrin isomer derived from coproporphyrinogen IV by the action of beef-liver coproporphyrinogenase: Synthesis of protoporphyrin XIII (1980), J. Chem. Soc. Perkin Trans. I, 1980, 1283-1289.
[Kardish 1980] Kardish, R.M.; Woods, J.S. Measurement of heme biosynthetic enzymes in mammalian tissues. II. Coproporphyrinogen oxidase (1980), J. Appl. Biochem., 2, 168-174.
[Grandchamp 1978] Grandchamp, B.; Phung, N.; Nordmann, Y. The mitochondrial localization of coproporphyrinogen III oxidase (1978), Biochem. J., 176, 97-102.
[Elder 1978a] Elder, G.H.; Evans, J.O. Evidence that the coproporphyrinogen oxidase activity of rat liver is situated in the intermembrane space of mitochondria (1978), Biochem. J., 172, 345-347.
[Elder 1978b] Elder, G.H.; Evans, J.O.; Jackson, J.R.; Jackson, A.H. Factors determining the sequence of oxidative decarboxylation of the 2- and 4-propionate substituents of coproporphyrinogen III by coproporphyrinogen oxidase in rat liver (1978), Biochem. J., 169, 215-223.
[Elder 1978c] Elder, G.H.; Evans, J.O. A radiochemical method for the measurement of coproporphyrinogen oxidase and the utilization of substrates other than coproporphyrinogen III by the enzyme from rat liver (1978), Biochem. J., 169, 205-214.
[Jackson 1976] Jackson, A.H.; Jones, D.M. Mesoporphyrinogen-VI: a substrate for coproporphyrinogen oxidase (1976), J. Chem. Soc. Chem. Commun., 1976, 322-323.
[Al-Hazimi 1976] Al-Hazimi, H.M.G.; Jackson, A.H.; Ryder, D.J. Specificity of coproporphyrinogen oxidase: Conversion of coproporphyrinogen-IV into protoporphyrin-XIII (1976), J. Chem. Soc. Chem. Commun., 1976, 188-189.
[Poulson 1974] Poulson, R.; Polglase, W.J. Aerobic and anaerobic coproporphyrinogenase activities in extracts from Saccharomyces cerevisiae. Purification and characterization (1974), J. Biol. Chem., 249, 6367-6371.
[Tait 1976] Tait, G.H. Coproporphyrinogenase activities in extracts of Rhodopseudomonas spheroids (1976), Biochem. J., 118, 28P-29P.
[Tait 1972] Tait, G.H. Coproporphyrinogenase activities in extracts of Rhodopseudomonas spheroids and Chromatium strain D (1972), Biochem. J., 128, 1159-1169.
[Mori 1972] Mori, M.; Sano, S. Studies on the formation of protoporphyrin IX by anaerobic bacteria (1972), Biochim. Biophys. Acta, 264, 252-262.
[Hsu 1970] Hsu, W.P.; Miller, G.W. Coproporphyrinogenase in tobacco (Nicotiana tabacum L.) (1970), Biochem. J., 117, 215-220.
[Miyake 1968] Miyake, S.; Sugimura, T. Coproporphyrinogenase in a respiration-deficient mutant of yeast lacking all cytochromes and accumulating coproporphyrin (1968), J. Bacteriol., 96, 1997-2003.
[Battle 1965] Battle, A.M.del C.; Benson, A.; Rimington, C. Purification and properties of coproporphyrinogenase (1965), Biochem. J., 97, 731-740.
[Lash 2002a] Lash, T.D.; Keck, A.S.; Mani, U.N.; Jones, M.A. Unprecedented overmetabolism of a porphyrinogen substrate by coproporphyrinogen oxidase (2002), Bioorg. Med. Chem. Lett., 12, 1079-1082.
[Lash 2002b] Lash, T.D.; Kaprak, T.A.; Shen, L.; Jones, M.A. Metabolism of analogues of coproporphyrinogen-III with modified side chains: implications for binding at the active site of coproporphyrinogen oxidase (2002), Bioorg. Med. Chem. Lett., 12, 451-456.
[Jones 2004] Jones, M.A.; Taneja, M.; Xu, Y.; Chung, W.; Stob, C.M.; Lash, T.D. An effective chromatographic separation of chicken red blood cell coproporphyrinogen oxidase and uroporphyrinogen decarboxylase, two enzymes in heme biosynthesis (2004), Bioorg. Med. Chem. Lett., 14, 5559-5564.
[Susa 2002] Susa, S.; Daimon, M.; Ono, H.; Li, S.; Yoshida, T.; Kato, T. Heme inhibits the mitochondrial import of coproporphyrinogen oxidase. Comments (2002), Blood, 100, 4678-4679.
[Macieira 2003] Macieira, S.; Martins, B.M.; Huber, R. Oxygen-dependent coproporphyrinogen-III oxidase from Escherichia coli: one-step purification and biochemical characterisation (2003), FEMS Microbiol. Lett., 226, 31-37.
[Breckau 2003] Breckau, D.; Mahlitz, E.; Sauerwald, A.; Layer, G.; Jahn, D. Oxygen-dependent coproporphyrinogen III oxidase (HemF) from Escherichia coli is stimulated by manganese (2003), J. Biol. Chem., 278, 46625-46631.
[Phillips 2004] Phillips, J.D.; Whitby, F.G.; Warby, C.A.; Labbe, P.; Yang, C.; Pflugrath, J.W.; Ferrara, J.D.; Robinson, H.; Kushner, J.P.; Hill, C.P. Crystal structure of the oxygen-dependant coproporphyrinogen oxidase (Hem13p) of Saccharomyces cerevisiae (2004), J. Biol. Chem., 279, 38960-38968.
[Wiman 2002] Wiman, A.; Floderus, Y.; Harper, P. Two novel mutations and coexistence of the 991C>T and the 1339C>T mutation on a single allele in the coproporphyrinogen oxidase gene in Swedish patients with hereditary coproporphyria (2002), J. Hum. Genet., 47, 407-412.
[Santana 2002] Santana, M.A.; Tan, F.C.; Smith, A.G. Molecular characterization of coproporphyrinogen oxidase from Glycine max and Arabidopsis thaliana (2002), Plant Physiol. Biochem., 40, 289-298.
[Stephenson 2005] Stephenson, J.R.; Thomas, N.E.; Friesen, J.A.; Jones, M.A. Use of crosslinking to assess subunit interaction of recombinant human coproporphyrinogen oxidase (2005), Am. J. Biochem. Biotechnol., 1, 103-106.
[Layer 2005] Layer, G.; Kervio, E.; Morlock, G.; Heinz, D.W.; Jahn, D.; Retey, J.; Schubert, W.D. Structural and functional comparison of HemN to other radical SAM enzymes (2005), Biol. Chem., 386, 971-980.
[Cooper 2005a] Cooper, C.L.; Stob, C.M.; Jones, M.A.; Lash, T.D. Metabolism of pentacarboxylate porphyrinogens by highly purified human coproporphyrinogen oxidase: further evidence for the existence of an abnormal pathway for heme biosynthesis (2005), Bioorg. Med. Chem., 13, 6244-6251.
[Sinha 2006] Sinha, A.K.; Anand, S.; Ortel, B.J.; Chang, Y.; Mai, Z.; Hasan, T.; Maytin, E.V. Methotrexate used in combination with aminolaevulinic acid for photodynamic killing of prostate cancer cells (2006), Br. J. Cancer, 95, 485-495.
[Akagi 2006] Akagi, R.; Inoue, R.; Muranaka, S.; Tahara, T.; Taketani, S.; Anderson, K.E.; Phillips, J.D.; Sassa, S. Dual gene defects involving delta-aminolaevulinate dehydratase and coproporphyrinogen oxidase in a porphyria patient (2006), Br. J. Haematol., 132, 237-243.
[Blanco 2005] Blanco, M.; Becerra, M.; Gonzalez-Siso, M.I.; Cerdan, M.E. Functional characterization of KlHEM13, a hypoxic gene of Kluyveromyces lactis (2005), Can. J. Microbiol., 51, 241-249.
[Qian 2005] Qian, F.; Zhen, F.; Ong, C.; Jin, S.W.; Meng Soo, H.; Stainier, D.Y.; Lin, S.; Peng, J.; Wen, Z. Microarray analysis of zebrafish cloche mutant using amplified cDNA and identification of potential downstream target genes (2005), Dev. Dyn., 233, 1163-1172.
[Hanaoka 2006] Hanaoka, R.; Katayama, S.; Dawid, I.B.; Kawahara, A. Characterization of the heme synthesis enzyme coproporphyrinogen oxidase (CPO) in zebrafish erythrogenesis (2006), Genes Cells, 11, 293-303.
[Schmitt 2005] Schmitt, C.; Gouya, L.; Malonova, E.; Lamoril, J.; Camadro, J.M.; Flamme, M.; Rose, C.; Lyoumi, S.; Da Silva, V.; Boileau, C.; Grandchamp, B.; Beaumont, C.; Deybach, J.C.; Puy, H. Mutations in human CPO gene predict clinical expression of either hepatic hereditary coproporphyria or erythropoietic harderoporphyria (2005), Hum. Mol. Genet., 14, 3089-3098.
[Zeilstra-Ryalls 2006] Zeilstra-Ryalls, J.H.; Schornberg, K.L. Analysis of hemF gene function and expression in Rhodobacter sphaeroides 2.4.1 (2006), J. Bacteriol., 188, 801-804.
[Vasanthaiah 2006] Vasanthaiah, H.K.; Ravishankar, K.V.; Shivashankara, K.S.; Anand, L.; Narayanaswamy, P.; Mukunda, G.; Prasad, T.G. Cloning and characterization of differentially expressed genes of internal breakdown in mango fruit (Mangifera indica) (2006), J. Plant Physiol., 163, 671-679.
[Cooper 2005b] Cooper, C.L.; Lash, T.D.; Jones, M.A. Kinetic evaluation of human cloned coproporphyrinogen oxidase using a ring isomer of the natural substrate (2005), Med. Sci. Monit., 11, BR420-BR425.
[Gitter 2006] Gitter, S.J.; Cooper, C.L.; Friesen, J.A.; Jones, M.A. Investigation of the catalytic and structural roles of conserved histidines of human coproporphyrinogen oxidase using site-directed mutagenesis (2006), Med. Sci. Monit., 13, BR1-BR10.
[Echeverria 2006] Echeverria, D.; Woods, J.S.; Heyer, N.J.; Rohlman, D.; Farin, F.M.; Li, T.; Garabedian, C.E. The association between a genetic polymorphism of coproporphyrinogen oxidase, dental mercury exposure and neurobehavioral response in humans (2006), Neurotoxicol. Teratol., 28, 39-48.
[Williams 2006] Williams, P.; Hardeman, K.; Fowler, J.; Rivin, C. Divergence of duplicated genes in maize: evolution of contrasting targeting information for enzymes in the porphyrin pathway (2006), Plant J., 45, 727-739.
[Stephenson 2007a] Stephenson, J.R.; Stacey, J.A.; Morgenthaler, J.B.; Friesen, J.A.; Lash, T.D.; Jones, M.A. Role of aspartate 400, arginine 262, and arginine 401 in the catalytic mechanism of human coproporphyrinogen oxidase (2007), Protein Sci., 16, 401-410.
[Heyer 2006a] Heyer, N.J.; Bittner, A.C.; Echeverria, D.; Woods, J.S. A cascade analysis of the interaction of mercury and coproporphyrinogen oxidase (CPOX) polymorphism on the heme biosynthetic pathway and porphyrin production (2006), Toxicol. Lett., 161, 159-166.
[Wang 2008] Wang, Y.; Gatti, P.; Sadilek, M.; Scott, C.R.; Turecek, F.; Gelb, M.H. Direct assay of enzymes in heme biosynthesis for the detection of porphyrias by tandem mass spectrometry. Uroporphyrinogen decarboxylase and coproporphyrinogen III oxidase (2008), Anal. Chem., 80, 2599-2605.
[Silva 2008] Silva, P.J.; Ramos, M.J. A comparative density-functional study of the reaction mechanism of the O2-dependent coproporphyrinogen III oxidase (2008), Bioorg. Med. Chem., 16, 2726-2733.
[Morgenthaler 2008] Morgenthaler, J.B.; Barto, R.L.; Lash, T.D.; Jones, M.A. Use of di- and tripropionate substrate analogs to probe the active site of human recombinant coproporphyrinogen oxidase (2008), Med. Sci. Monit., 14, BR1-BR7.
[Bjoerkman 2006] Bjoerkman, L.; Vahter, M. A cascade analysis of the interaction of mercury and coproporphyrinogen oxidase (CPOX) polymorphism on the heme biosynthetic pathway and porphyrin production by Heyer et al. [Toxicol. Lett. 161 (2006) 159-166]. Comment (2007), Toxicol. Lett., 169, 91-92.
[Heyer 2006b] Heyer, N.J.; Bittner, A.C.; Echeverria, D.; Woods, J.S. A cascade analysis of the interaction of mercury and coproporphyrinogen oxidase (CPOX) polymorphism on the heme biosynthetic pathway and porphyrin production by Heyer et al. [Toxicol. Lett. 161 (2006) 159-166]. Reply (2007), Toxicol. Lett., 169, 93-94.
[Aurizi 2009] Aurizi, C.; Lupia Palmieri, G.; Barbieri, L.; Macri, A.; Sorge, F.; Usai, G.; Biolcati, G. Four novel mutations of the coproporphyrinogen III oxidase gene (2009), Cell. Mol. Biol., 55, 15-18.
[Sopena 2008] Sopena, Y.E.; Ferramola de Sancovich, A.M.; Sancovich, H.A. Hexachlorobenzene treatment on hepatic mitochondrial function parameters and intracellular coproporphyrinogen oxidase location (2008), Int. J. Toxicol., 27, 455-465.
[Li 2009] Li, T.; Woods, J.S. Cloning, expression, and biochemical properties of CPOX4, a genetic variant of coproporphyrinogen oxidase that affects susceptibility to mercury toxicity in humans (2009), Toxicol. Sci., 109, 228-236.
[Lash 2010] Lash, T.D.; Mani, U.N.; Keck, A.S.; Jones, M.A. Normal and abnormal heme biosynthesis. 6. Synthesis and metabolism of a series of monovinylporphyrinogens related to harderoporphyrinogen. Further insights into the oxidative decarboxylation of porphyrinogen substrates by coproporphyrinogen oxidase (2010), J. Org. Chem., 75, 3183-3192.
[Nagaraj 2010] Nagaraj, V.A.; Prasad, D.; Arumugam, R.; Rangarajan, P.N.; Padmanaban, G. Characterization of coproporphyrinogen III oxidase in Plasmodium falciparum cytosol (2010), Parasitol. Int., 59, 121-127.
[Goto 2010] Goto, T.; Aoki, R.; Minamizaki, K.; Fujita, Y. Functional differentiation of two analogous coproporphyrinogen III oxidases for heme and chlorophyll biosynthesis pathways in the cyanobacterium Synechocystis sp. PCC 6803 (2010), Plant Cell Physiol., 51, 650-663.
[Lash 2011] Lash, T.D.; Lamm, T.R.; Schaber, J.A.; Chung, W.H.; Johnson, E.K.; Jones, M.A. Normal and abnormal heme biosynthesis. Part 7. Synthesis and metabolism of coproporphyrinogen-III analogues with acetate or butyrate side chains on rings C and D. Development of a modified model for the active site of coproporphyrinogen oxidase (2011), Bioorg. Med. Chem., 19, 1492-1504.
[Silva 2011] Silva, P.J.; Ramos, M.J. Computational characterization of the substrate-binding mode in coproporphyrinogen III oxidase (2011), J. Phys. Chem. B, 115, 1903-1910.
[Guo 2013] Guo, C.Y.; Wu, G.H.; Xing, J.; Li, W.Q.; Tang, D.Z.; Cui, B.M. A mutation in a coproporphyrinogen III oxidase gene confers growth inhibition, enhanced powdery mildew resistance and powdery mildew-induced cell death in Arabidopsis (2013), Plant Cell Rep., 32, 687-702.
[Labbe 1997] Labbe, P. Purification and properties of coproporphyrinogen III oxidase from yeast (1997), Methods Enzymol., 281, 367-378.
[Franken 2013] Franken, A.C.; Werner, E.R.; Haas, H.; Lokman, B.C.; van den Hondel, C.A.; Ram, A.F.; de Weert, S.; Punt, P.J. The role of coproporphyrinogen III oxidase and ferrochelatase genes in heme biosynthesis and regulation in Aspergillus niger (2013), Appl. Microbiol. Biotechnol., 97, 9773-9785 .
[Kim 2013] Kim, D.H.; Hino, R.; Adachi, Y.; Kobori, A.; Taketani, S. The enzyme engineering of mutant homodimer and heterodimer of coproporphyinogen oxidase contributes to new insight into hereditary coproporphyria and harderoporphyria (2013), J. Biochem., 154, 551-559 .
[Anand 2017] Anand, S.; Rollakanti, K.R.; Brankov, N.; Brash, D.E.; Hasan, T.; Maytin, E.V. Fluorouracil enhances photodynamic therapy of squamous cell carcinoma via a p53-independent mechanism that increases protoporphyrin IX levels and tumor cell death (2017), Mol. Cancer Ther., 16, 1092-1101 .
[Pratibha 2017] Pratibha, P.; Singh, S.K.; Srinivasan, R.; Bhat, S.R.; Sreenivasulu, Y. Gametophyte development needs mitochondrial coproporphyrinogen III oxidase function (2017), Plant Physiol., 174, 258-275 .
[Stephenson 2007b] Stephenson, J.R.; Stacey, J.A.; Morgenthaler, J.B.; Friesen, J.A.; Lash, T.D.; Jones, M.A. Role of aspartate 400, arginine 262, and arginine 401 in the catalytic mechanism of human coproporphyrinogen oxidase (2007), Protein Sci., 16, 401-410 .
[Lambie 2018] Lambie, D.; Florkowski, C.; Sies, C.; Raizis, A.; Siu, W.K.; Towns, C. A case of hereditary coproporphyria with posterior reversible encephalopathy and novel coproporphyrinogen oxidase gene mutation c.863T>G (p.Leu288Trp) (2018), Ann. Clin. Biochem., 55, 616-619 .
[Modis 2019] Modis, K.; Ramanujam, V.; Govar, A.; Lopez, E.; Anderson, K.; Wang, R.; Szabo, C. Cystathionine-gamma-lyase (CSE) deficiency increases erythropoiesis and promotes mitochondrial electron transport via the upregulation of coproporphyrinogen III oxidase and consequent stimulation of heme biosynthesis (2019), Biochem. Pharmacol., 169, 113604 .
[Maytin 2018] Maytin, E.V.; Anand, S.; Riha, M.; Lohser, S.; Tellez, A.; Ishak, R.; Karpinski, L.; Sot, J.; Hu, B.; Denisyuk, A.; Davis, S.C.; Kyei, A.; Vidimos, A. 5-Fluorouracil enhances protoporphyrin IX accumulation and lesion clearance during photodynamic therapy of actinic keratoses A mechanism-based clinical trial (2018), Clin. Cancer Res., 24, 3026-3035 .
[Ma 2020] Ma, J.; Yang, S.; Wang, D.; Tang, K.; Feng, X.X.; Feng, X.Z. Genetic mapping of a light-dependent lesion mimic mutant reveals the function of coproporphyrinogen III oxidase homolog in soybean (2020), Front. Plant Sci., 11, 557 .
[Skotnicova 2018] Skotnicova, P.; Sobotka, R.; Shepherd, M.; Hajek, J.; Hrouzek, P.; Tichy, M. The cyanobacterial protoporphyrinogen oxidase HemJ is a new b-type heme protein functionally coupled with coproporphyrinogen III oxidase (2018), J. Biol. Chem., 293, 12394-12404 .
[Loskove 2019] Loskove, Y.; Yasuda, M.; Chen, B.; Nazarenko, I.; Cody, N.; Desnick, R.J. Acute hepatic porphyrias Identification of 46 hydroxymethylbilane synthase, 11 coproporphyrinogen oxidase, and 20 protoporphyrinogen oxidase novel mutations (2019), Mol. Genet. Metab., 128, 352-357 .
[Moghe 2019] Moghe, A.; Ramanujam, V.M.S.; Phillips, J.D.; Desnick, R.J.; Anderson, K.E. Harderoporphyria Case of lifelong photosensitivity associated with compound heterozygous coproporphyrinogen oxidase (CPOX) mutations (2019), Mol. Genet. Metab. Rep., 19, 100457 .